Medermycin biosynthetic gene cluster (DoBISCUIT) (part 2 of 2)

Organism: Streptomyces sp. AM-7161; strain AM-7161

- med-ORF14 (Medem_00210, AB103463 20331-21308, +): putative NDP-hexose C-4 ketoreductase. angolosamine; 2.3 modification addition of sugar moiety
  note: GTG start codon
  PMID 12855716: Cloning, sequencing and heterologous expression of the medermycin biosynthetic gene cluster of Streptomyces sp. AM-7161: towards comparative analysis of the benzoisochromanequinone gene clusters. (Microbiology. , 2003) Curator's comment: entire medermycin(med) biosynthetic gene clusterの報告。 Streptomyces coelicolor CH999でmed clusterを発現してmedermycin産生を確認している。 ORF14: NDP-4-keto-6-deoxyhexose reductase 配列解析のみ。gra-orf22 homolog. 本文中でmed-ORF'15'と間違って記載されている。 medermycinのdeoxysugarであるangolosamine生合成経路で、 NDP-3-amino-4-keto-2,3,6-trideoxyglucose → NDP-3-amino-2,3,6-trideoxyglucose への4-ketoreductionが割り当てられている。 Related Reference ACC O33708 NITE Adria_00200 PmId PMID 9209071: Cloning and characterization of the Streptomyces peucetius dnmZUV genes encoding three enzymes required for biosynthesis of the daunorubicin precursor thymidine diphospho-L-daunosamine. (J Bacteriol. , 1997) PMID 10631513: A two-plasmid system for the glycosylation of polyketide antibiotics: bioconversion of epsilon-rhodomycinone to rhodomycin D. (Chem Biol. , 1999) PMID 9447597: Production of the antitumor drug epirubicin (4'-epidoxorubicin) and its precursor by a genetically engineered strain of Streptomyces peucetius. (Nat Biotechnol. , 1998) Curator's comment: 6th(O33708) 43%, 1e-49 Streptomyces peucetius_dnmV thymidine diphospho-4-keto-2,3,6-trideoxyhexulose reductase [Adria_00200]NDP-hexose C-4 ketoreductase --- [PMID: 9209071](1997) dnmV: 4-keto基の還元 dnmV不活化mutant産物解析と相補による回復から、daunosamine生合成に関与するこ
- med-ORF21 (Medem_00220, AB103463 21350-22366, +): putative phosphotransferase. 5.1 general function
  note: GTG start codon
  PMID 12855716: Cloning, sequencing and heterologous expression of the medermycin biosynthetic gene cluster of Streptomyces sp. AM-7161: towards comparative analysis of the benzoisochromanequinone gene clusters. (Microbiology. , 2003) Curator's comment: entire medermycin(med) biosynthetic gene clusterの報告。 Streptomyces coelicolor CH999でmed clusterを発現してmedermycin産生を確認している。 ORF21: Putative carbohydrate kinase(possible kinase gene) 配列解析のみ。 regulatory genesのひとつとして述べられている。 Family/Domain FD IPR011611, IPR002173 Curator's comment: [IPR011611] Carbohydrate/purine kinase (Domain) no function registration [IPR002173] Carbohydrate/puine kinase, PfkB, conserved site (Conserved_site) function; phosphotransferase activity, alcohol group as acceptor
- med-ORF13 (Medem_00230, AB103463 22928-22425, -): putative NADH-dependent FMN reductase. two-component system C-6 quinone formation; 3.3 modification reduction; EC 1.5.1.42
  note: GTG start codon
  PMID 12855716: Cloning, sequencing and heterologous expression of the medermycin biosynthetic gene cluster of Streptomyces sp. AM-7161: towards comparative analysis of the benzoisochromanequinone gene clusters. (Microbiology. , 2003) Curator's comment: entire medermycin(med) biosynthetic gene clusterの報告。 Streptomyces coelicolor CH999でmed clusterを発現してmedermycin産生を確認している。 ORF13: NADH:FMN oxidoreductase(Tailoring) 配列解析のみ。 actVB homolog. Related Reference ACC P54994 PmId PMID 7665509: Cloning and analysis of structural genes from Streptomyces pristinaespiralis encoding enzymes involved in the conversion of pristinamycin IIB to pristinamycin IIA (PIIA): PIIA synthase and NADH:riboflavin 5'-phosphate oxidoreductase. (J Bacteriol. , 1995) Curator's comment: Blast 2nd, id53%, 1e-38 Streptomyces pristinaespiralis_snaC NADH:riboflavin 5'-phosphate oxidoreductase (NADH:FMN oxidoreductase) S.pristinaespiralisより、下記の反応に関与する2つの酵素遺伝子を単離。 ・NADH + H(+) + FMN --> NAD(+) + FMNH(2) [FMN reductase (snaC)] ・pristinamycin II(B) + FMNH(2) +O (2) --> PII(A) + FMN + 2H(2)O [PII(A) synthase (snaA)] いずれについてもヌクレオチドシークエンス解析ならびに各酵素活性を確認している。 ACC Q02058 NITE Actino_00230 PmId PMID 7615536: Identification of a flavin:NADH oxidoreductase involved in the biosynthesis of actinorhodin. Purification and characterization of the recombinant enzyme. (J Biol Chem. , 1995) PMID 18245777: Mechanism and regulation of the Two-component FMN-dependent monooxygenase ActVA-ActVB from Streptomyces coelicolor. (J Biol Chem. , 2
- med-ORF12 (Medem_00240, AB103463 23946-22972, -): C-3 ketoreductase. S-stereochemistry; 3.3 modification reduction
  PMID 12855716: Cloning, sequencing and heterologous expression of the medermycin biosynthetic gene cluster of Streptomyces sp. AM-7161: towards comparative analysis of the benzoisochromanequinone gene clusters. (Microbiology. , 2003) PMID 16169737: Functional studies on a ketoreductase gene from Streptomyces sp. AM-7161 to control the stereochemistry in medermycin biosynthesis. (Bioorg Med Chem. , 2005) PMID 22489461: [Expression detection of med-ORF12 encoding a stereochemical ketoreductase possibly involved in medermycin biosynthesis]. (Wei Sheng Wu Xue Bao. , 2012) Curator's comment: [PMID:12855716](2003) entire medermycin(med) biosynthetic gene clusterの報告。 Streptomyces coelicolor CH999でmed clusterを発現してmedermycin産生を確認している。 ORF12: Stereospecific ketoreductase(Tailoring) 配列解析のみ。 actVI-ORF1 homologue -- [PMID:16169737](2005) abstract Medermycinはその強力な抗癌活性に重大なピラン環において、actinorhodinと同じtrans立体配置(3S, 15R)を示す。 actinorhodin生合成において、ActVI-ORF1がC-3での立体化学を決定すると既に証明されている。 actVI-ORF1不全のある株をmed-ORF12で機能的に相補できた。 actinorhodinの早期段階生合成遺伝子とmed-ORF12の同時発現から、med-ORF12がピラン環の形成においてC-3でエナンチオ選択性還元を担うketoreductaseをコードすると実証。 bicyclic intermediate→(S)-DNPA -- [PMID:22489461](2012) Med-ORF12のポリクロナール抗体を作成し、発現パターンを調査。 medermycinの蓄積に一致し、後期静止期に高い発現量を示した。
- med-ORF11 (Medem_00250, AB103463 24129-24905, +): putative transcriptional regulator. SARP family; 4.1 transcriptional regulator
  note: GTG start codon
  PMID 12855716: Cloning, sequencing and heterologous expression of the medermycin biosynthetic gene cluster of Streptomyces sp. AM-7161: towards comparative analysis of the benzoisochromanequinone gene clusters. (Microbiology. , 2003) Curator's comment: entire medermycin(med) biosynthetic gene clusterの報告。 Streptomyces coelicolor CH999でmed clusterを発現してmedermycin産生を確認している。 ORF11: Pathway-specific transcriptional activator 配列解析のみ。actII-ORF4 homologue. actII-ORF4に見られる珍しいTTA codonは、med-orf11にはない。 Related Reference ACC P46106 NITE Actino_00160 PmId PMID 1878971: The act cluster contains regulatory and antibiotic export genes, direct targets for translational control by the bldA tRNA gene of Streptomyces. (Cell. , 1991) PMID 7683365: Stationary-phase production of the antibiotic actinorhodin in Streptomyces coelicolor A3(2) is transcriptionally regulated. (Mol Microbiol. , 1993) Curator's comment: Blast 10th, id44%, 3e-49 Streptomyces coelicolor_actII-ORF4 Probable actinorhodin operon activatory protein [Actino_00160]transcriptional activator -- [PMID: 1878971](1991) actinorhodin biosynthetic gene clusterのactII 領域の解析論文。 actII-ORF4導入でactinorhodin産生増加。 actII-ORF4破壊でactinorhodin非産生。 actII mutant strainでは、act生合成遺伝子転写物がなくなったり減ったりした(unpublished)。 actIII geneの転写にはactII 領域が同時に存在することが必要(Hallam et al. 1988)。 actII-ORF4にはTTA codonが含まれているため、翻訳にはBldAが必要。 -- [PMID:7683365](1993) abstract 対数期→静止期でactII-ORF4転写(↑) 同時に、actIII, actVI-ORF1転写(↑)、actinorhodin産生(↑) 対数期でmulticopy plasmidによってactII-ORF4を増やすと、
- med-ORF10 (Medem_00260, AB103463 24919-25359, +): hypothetical protein. 5.4 hypothetical protein
  PMID 12855716: Cloning, sequencing and heterologous expression of the medermycin biosynthetic gene cluster of Streptomyces sp. AM-7161: towards comparative analysis of the benzoisochromanequinone gene clusters. (Microbiology. , 2003) PMID 26541165: Expression, Crystallization and Preliminary X-ray Diffraction Analyses of Med-ORF10 in the Biosynthetic Pathway of an Antitumor Antibiotic Medermycin. (Protein J. , 2015) Curator's comment: entire medermycin(med) biosynthetic gene clusterの報告。 Streptomyces coelicolor CH999でmed clusterを発現してmedermycin産生を確認している。 ORF9: Unknown(Tailoring) 配列解析のみ。actVI-ORFA homologue. fren-ORFX、gra-ORF31、mtmX、dpsHも同じfamily member. 遺伝子機能はまだ推測だが、与えられたclusterで生合成酵素の効率を明らかに調節する。 act clusterでの提唱[PMID: 10805574]を参照している。 Related Reference ACC Q53925 NITE Actino_00020 PmId PMID 17227452: Possible involvement of ActVI-ORFA in transcriptional regulation of actVI tailoring-step genes for actinorhodin biosynthesis. (FEMS Microbiol Lett. , 2007) Curator's comment: Blast 5th, id51%, 5e-32 Streptomyces coelicolor_ORFA(actVI-ORFA) Hydroxylacyl-CoA dehydrogenase [Actino_00020]hypothetical protein actVI-ORFA mutantはactinorhodin産生減少、中間体(S)-DNPAとshunt産物(S)-NHABを蓄積。相補で回復。 また、同じmutantでactVI-ORF1発現量が減少。相補で回復。 よってActVI-ORFAは、post-PKS tailoring enzymeであるactVI-ORF1の発現を通してactinorhodin産生に影響を与えるregulatory roleを持つ可能性あり。
- med-ORF9 (Medem_00270, AB103463 25400-26419, +): putative oxidoreductase. 3.3 modification reduction
  PMID 12855716: Cloning, sequencing and heterologous expression of the medermycin biosynthetic gene cluster of Streptomyces sp. AM-7161: towards comparative analysis of the benzoisochromanequinone gene clusters. (Microbiology. , 2003) Curator's comment: entire medermycin(med) biosynthetic gene clusterの報告。 Streptomyces coelicolor CH999でmed clusterを発現してmedermycin産生を確認している。 ORF9: enoyl reductase 配列解析のみ。actVI-ORF2 homologue. act clusterでの提唱[PMID: 10805574]を参照している。 Related Reference ACC Q53927 NITE Actino_00040 PmId PMID 7929165: DNA sequence and functions of the actVI region of the actinorhodin biosynthetic gene cluster of Streptomyces coelicolor A3(2). (J Biol Chem. , 1994) PMID 10805574: Chemical characterisation of disruptants of the Streptomyces coelicolor A3(2) actVI genes involved in actinorhodin biosynthesis. (J Antibiot (Tokyo). , 2000) Curator's comment: Blast 3rd, id60%, 2e-84 Streptomyces coelicolor_actVI-ORF2 Putative oxidoreductase --- [PMID: 7929165](1994) actinorhodin biosynthetic gene clusterのactVI regionに関する報告。 ORF2: Alcohol dehydrogenase ORF2の挿入不活化でactinorhodin合成欠損。 ORF2とORF4の産物は似ている。 enoyl reductasesに似ていて、高保存cofactor-binding domainもある。 -- [PMID: 10805574](2000) ORF2破壊株は、actinorhodin産生なし、中間体(S)-DNPAを蓄積。 actVI-ORF4破壊株はactinorhodin産生ができる(量は減ってwildの18%)。 (S)-DNPAに含まれる部分構造(C-14, 15の二重結合含む)は、enoyl reductaseの基質motifに似ている。 以上から、actVI-ORF2が必須なC-15での還元を担うreductaseであると提唱している。 この反応はその後に続く異性化とcoupled stepsであるとも言っている。 このようにして15S 立体構造ができると言っているが、異性化を担うORFは不明。 ActVI-ORF4は異性化を補助
- med-ORF8 (Medem_00280, AB103463 26416-27546, +): putative C-glycosyltransferase. 2.3 modification addition of sugar moiety
  PMID 12855716: Cloning, sequencing and heterologous expression of the medermycin biosynthetic gene cluster of Streptomyces sp. AM-7161: towards comparative analysis of the benzoisochromanequinone gene clusters. (Microbiology. , 2003) Curator's comment: entire medermycin(med) biosynthetic gene clusterの報告。 Streptomyces coelicolor CH999でmed clusterを発現してmedermycin産生を確認している。 ORF8: C-Glycosyl transferase 系統樹で、UrdGT2, Gra-ORF14, Med-ORF8, LanGT2 and SnoTはO-glycosyltransferasesと別になる。 UrdGT2はC-glycosylation活性が既に実証されている。 alignmentを取ると、構造研究で明らかになっている高保存Asp(有望なcatalytic base)が主にO-glycosyltransferasesに制限され、UrdGT2, Gra-ORF14などには保存が見られなかった。 この残基(の不在)はC-glycosylationのための特異性を決定するかもしれない。 Related Reference ACC Q9ZGC0 NITE Lando_00200 PmId PMID 15977274: LanGT2 Catalyzes the First Glycosylation Step during landomycin A biosynthesis. (Chembiochem. , 2005) PMID 21513888: Rational design of an aryl-C-glycoside catalyst from a natural product O-glycosyltransferase. (Chem Biol. , 2011) Curator's comment: Blast 4th, id56%, 1e-101 Streptomyces cyanogenus_lanGT2 Glycosyl transferase homolog [Lando_00200]D-olivose glycosyltransferase --- [PMID: 15977274](2005) abstract lanGT2不活化mutantの産物は糖側鎖を欠損。 よってLanGT2がhexasaccharide生合成においてpriming glycosyl transfer(polyketide骨格のO-8へのD-olivoseの付着)を触媒することを示す。 lanGT2 mutantでurdGT2を発現すると新規C-glycosylated angucyclineが産生されるのを確認している。 よってLanGT2とUrdGT2は似ているが異なる機能を持つ。 --- [PMID: 21513888](2011) O-glycosyltransferase LanGT2を操作して、UrdGT2のようなC-Glycosylation活性を持つようにしている。 LanGT2, UrdG
- med-ORF5 (Medem_00290, AB103463 28272-27628, -): hypothetical protein. 5.4 hypothetical protein
  PMID 12855716: Cloning, sequencing and heterologous expression of the medermycin biosynthetic gene cluster of Streptomyces sp. AM-7161: towards comparative analysis of the benzoisochromanequinone gene clusters. (Microbiology. , 2003) Curator's comment: entire medermycin(med) biosynthetic gene clusterの報告。 Streptomyces coelicolor CH999でmed clusterを発現してmedermycin産生を確認している。 ORF5: pyran ring cyclase/possible exporter 配列解析のみ。 actVI-ORF3 homologue. Related Reference ACC Q9ADD7 NITE Actino_00050 PmId PMID 10805574: Chemical characterisation of disruptants of the Streptomyces coelicolor A3(2) actVI genes involved in actinorhodin biosynthesis. (J Antibiot (Tokyo). , 2000) PMID 12421300: Primary and secondary metabolism, and post-translational protein modifications, as portrayed by proteomic analysis of Streptomyces coelicolor. (Mol Microbiol. , 2002) Curator's comment: Blast 2nd, id39%, 2e-31 Streptomyces coelicolor_SCO5074 Putative dehydratase [Actino_00050]hypothetical protein_actVI-ORF3 -- [PMID: 10805574](2000) ORF3破壊株でもactinorhodin産生あり。wildの55%。 -- [PMID:12421300](2002) 菌糸体抽出液のプロテオミクス解析。全長ActVI-ORF3は検出されない。 N末31 or 34aaが切断されたformで検出され、SignalP予測もこれに一致する。 whole cell extractよりexternal SDS extractで検出される。 よって、ActVI-ORF3は細胞壁マトリックスに排出されると示唆される。
- med-ORF6 (Medem_00300, AB103463 28556-29341, +): putative polyketide C-9 ketoreductase. 3.3 modification reduction
  PMID 12855716: Cloning, sequencing and heterologous expression of the medermycin biosynthetic gene cluster of Streptomyces sp. AM-7161: towards comparative analysis of the benzoisochromanequinone gene clusters. (Microbiology. , 2003) Curator's comment: entire medermycin(med) biosynthetic gene clusterの報告。 Streptomyces coelicolor CH999でmed clusterを発現してmedermycin産生を確認している。 ORF6: keto reductase(KR) 配列解析のみ。actIII homologue. Fig.3の提唱生合成経路で、C7-C12で1st ring形成された後のC-9 keto基還元が割り当てられている。 Related Reference ACC P16542 NITE Grana_00250 PmId PMID 1400167: Functional replacement of genes for individual polyketide synthase components in Streptomyces coelicolor A3(2) by heterologous genes from a different polyketide pathway. (J Bacteriol. , 1992) Curator's comment: Blast 4th, id75%, 1e-102 Streptomyces violaceoruber_gra-orf5 Granaticin polyketide synthase putative ketoacyl reductase 1 [Grana_00250]C-9 ketoreductase actIII (ORF5)にframeshiftのあるmutant TK18は、graIII-ORF5-6、graIII-ORF5、actIII (ORF5)で相補されるが、graIII-ORF6で相補されない。 actIII (ORF5)に釣られて(?)、この論文ではgra"III"-ORF5とされている。 ACC P16544 NITE Actino_00170 PmId PMID 2394677: Biosynthesis of anthraquinones by interspecies cloning of actinorhodin biosynthesis genes in streptomycetes: clarification of actinorhodin gene functions. (J Bacteriol. , 1990) PMID 15458634: The crystal structure of the actIII actinorhodin polyketide reductase: proposed mechanism for ACP and polyketide binding. (Structure. , 2004) PMID 18205400: Inhibition kinetics and emodin cocr
- med-ORF7 (Medem_00310, AB103463 29375-30514, +): putative FMNH2-dependent monooxygenase. two-component system C-6 quinone formation; 3.3 modification reduction
  PMID 12855716: Cloning, sequencing and heterologous expression of the medermycin biosynthetic gene cluster of Streptomyces sp. AM-7161: towards comparative analysis of the benzoisochromanequinone gene clusters. (Microbiology. , 2003) PMID 23601640: Biosynthetic conclusions from the functional dissection of oxygenases for biosynthesis of actinorhodin and related streptomyces antibiotics. (Chem Biol. , 2013) Curator's comment: entire medermycin(med) biosynthetic gene clusterの報告。 Streptomyces coelicolor CH999でmed clusterを発現してmedermycin産生を確認している。 ORF7: Oxygenase/hydroxylase(Tailoring) 配列解析のみ。actVA-ORF5 homolog. actVA-ORF6 homologueがないので、代わりにC-6 oxygenaseに割り当てるとdiscussionに記載あり。 -- [PMID:23601640](2013) abstract flavin:NADH oxidoreductaseとtwo-component enzyme system を形成するflavin-dependent monooxygenase(ActVA-ORF5, Gra-ORF21, Med-ORF7, AlnT)についての機能解析。 ActVA-ORF5 と Gra-ORF21は、真ん中の環にあるC-6でのp-quinone形成と、外側の環でのC-8 hydroxylationの両方をできるが、Med-ORF7 はp-quinone形成しかできない。 AlnT は外側の環でのp-quinone形成に関与する。 Related Reference ACC Q53907 NITE Actino_00110 PmId PMID 18245777: Mechanism and regulation of the Two-component FMN-dependent monooxygenase ActVA-ActVB from Streptomyces coelicolor. (J Biol Chem. , 2008) PMID 19246012: Biosynthesis of actinorhodin and related antibiotics: discovery of alternative routes for quinone formation encoded in the act gene cluster. (Chem Biol. , 2009) PMID 22086671: Epoxyquinone formation catalyzed by a two-component flavin-dependent monooxygenase involved in biosynthesis
- med-ORF1 (Medem_00320, AB103463 30657-31925, +): polyketide synthase beta-ketoacyl synthase subunit. type II PKS; 1.1 PKS
  domain order (lower case is inactive): KS
  PMID 12855716: Cloning, sequencing and heterologous expression of the medermycin biosynthetic gene cluster of Streptomyces sp. AM-7161: towards comparative analysis of the benzoisochromanequinone gene clusters. (Microbiology. , 2003) Curator's comment: entire medermycin(med) biosynthetic gene clusterの報告。 Streptomyces coelicolor CH999でmed clusterを発現してmedermycin産生を確認している。 ORF1: Keto-acyl synthase alpha(KS alpha)[PKS] 配列解析のみ。actI-ORF1 homolog. KS-CLFとACPは20kbp離れている。 Fig.3の提唱経路に、aglyconeは8×malonyl-CoAに由来するとのschemeが記載されている。 Related Reference ACC P16540 NITE Grana_00260 PmId PMID 1400167: Functional replacement of genes for individual polyketide synthase components in Streptomyces coelicolor A3(2) by heterologous genes from a different polyketide pathway. (J Bacteriol. , 1992) Curator's comment: 4th(P16540) 78%, 0.0 Streptomyces violaceoruber_gra-orf1 [Grana_00260]polyketide synthase beta-ketoacyl synthase subunit actinorhodin PKS genes(actI)に欠損のあるS.coelicolor mutantには、gra-ORF1で相補されるものがある。 actI-ORF1にフレームシフトがあるmutant B60も相補される。 ACC Q02059 NITE Actino_00180 PmId PMID 10519556: A chain initiation factor common to both modular and aromatic polyketide synthases. (Nature. , 1999) PMID 10684659: Mechanistic analysis of a type II polyketide synthase. Role of conserved residues in the beta-ketoacyl synthase-chain length factor heterodimer. (Biochemistry. , 2000) PMID 15286722: An antibiotic factory caught in action. (Nat Struct Mol Biol. , 2004) PMID 18034463: Dissecting the component react
- med-ORF2 (Medem_00330, AB103463 31922-33148, +): polyketide synthase chain length factor subunit. type II PKS; 1.1 PKS
  domain order (lower case is inactive): CLF
  PMID 12855716: Cloning, sequencing and heterologous expression of the medermycin biosynthetic gene cluster of Streptomyces sp. AM-7161: towards comparative analysis of the benzoisochromanequinone gene clusters. (Microbiology. , 2003) Curator's comment: entire medermycin(med) biosynthetic gene clusterの報告。 Streptomyces coelicolor CH999でmed clusterを発現してmedermycin産生を確認している。 ORF2: Keto-acyl synthase beta(KS beta)[PKS] 配列解析のみ。actI-ORF2 homolog. KS-CLFとACPは20kbp離れている。 Fig.3の提唱経路に、aglyconeは8×malonyl-CoAに由来するとのschemeが記載されている。 Related Reference ACC Q02062 NITE Actino_00190 PmId PMID 10519556: A chain initiation factor common to both modular and aromatic polyketide synthases. (Nature. , 1999) PMID 10684659: Mechanistic analysis of a type II polyketide synthase. Role of conserved residues in the beta-ketoacyl synthase-chain length factor heterodimer. (Biochemistry. , 2000) PMID 15286722: An antibiotic factory caught in action. (Nat Struct Mol Biol. , 2004) PMID 18034463: Dissecting the component reactions catalyzed by the actinorhodin minimal polyketide synthase. (Biochemistry. , 2007) Curator's comment: 2nd(Q02062) 66%, 1e-144 Streptomyces coelicolor_actI-ORF2 Actinorhodin polyketide putative beta-ketoacyl synthase 2 [Actino_00190]polyketide synthase chain length factor subunit -- [PMID: 10519556](1999) これまでの実験で、minimal PKSとmalonyl-CoAのインキュベートで予測されたpolyketideが産生されていることから、acetyl-CoAではなく、malonyl-CoAがstarter unitsの前駆体である。 act CLFは、malonyl-ACPをdecarboxylationしてacetyl-ACP starterを形成することに関連する
- med-ORF3 (Medem_00340, AB103463 33141-34049, +): putative cyclase/dehydratase. 2nd ring; 3.4 other modification
  note: GTG start codon
  PMID 12855716: Cloning, sequencing and heterologous expression of the medermycin biosynthetic gene cluster of Streptomyces sp. AM-7161: towards comparative analysis of the benzoisochromanequinone gene clusters. (Microbiology. , 2003) Curator's comment: entire medermycin(med) biosynthetic gene clusterの報告。 Streptomyces coelicolor CH999でmed clusterを発現してmedermycin産生を確認している。 ORF3: Second ring cyclase (CYC) 配列解析のみ。actIVに似ている。 Fig.3 schemeでMed-3は、水1分子除去を伴うC-5/C-14でのcyclizationが割り当てられている。 Related Reference ACC Q9X466 NITE Naphcy_00060 PmId PMID 10206788: Isolation and characterization of the naphthocyclinone gene cluster from Streptomyces arenae DSM 40737 and heterologous expression of the polyketide synthase genes. (Gene. , 1999) Curator's comment: Blast 2nd, id61%, 6e-97 Streptomyces arenae__ncnE Cyclase [Naphcy_00060]cyclase/dehydratase NcnE: cyclase actIVとid55.2% ncnE + actKR, PKS, ARO → 3,8 DMAC and aloesaponarin II産生 act KR, PKS, ARO, CYCでも同じもの産生。 よってNcnE = act CYC(actIV gene) ActIVはC5-C14での2nd ring cyclizationを担う。 ACC Q93IZ0 NITE Actino_00220 PmId PMID 11851466: Genetic Contributions to Understanding Polyketide Synthases. (Chem Rev. , 1997) Curator's comment: Blast 9th, id58%, 1e-90 Streptomyces coelicolor_SCO5091 Cyclase [Actino_00220]cyclase/dehydratase_actIV(actIORF5) -- [Pubmed登録なし]Engineered Biosynthesis of Novel Polyketides: actVII and actIV Genes Encode Aromatase and Cyclase Enzymes, Respectively. J. Am. Chem. Soc., 1994, 116 (24), pp 10855-10859 act minimal PKS, KR(act
- Medem_00350 (Medem_00350, AB103463 35374-34145, -): med-ORF4
  PMID 12855716: Cloning, sequencing and heterologous expression of the medermycin biosynthetic gene cluster of Streptomyces sp. AM-7161: towards comparative analysis of the benzoisochromanequinone gene clusters. (Microbiology. , 2003) Curator's comment: med-ORF4: No relation?

PKS Type: TypeII
Starter Unit: malonyl-CoA
Chain Length: 8
Sugar Unit: angolosamine
Classification: Benzoisochromanequinone (BIQ)
Activity: Antibacterial, Antitumor
Composition: C24H27NO8, Medermycin

References
Cloning, sequencing and heterologous expression of the medermycin biosynthetic gene cluster of Streptomyces sp. AM-7161: towards comparative analysis of the benzoisochromanequinone gene clusters. Ichinose K, Ozawa M, Itou K, Kunieda K, Ebizuka Y. Microbiology. 149 (2003) 1633-45, PMID 12855716
Functional studies on a ketoreductase gene from Streptomyces sp. AM-7161 to control the stereochemistry in medermycin biosynthesis. Li A, Itoh T, Taguchi T, Xiang T, Ebizuka Y, Ichinose K. Bioorg Med Chem. 13 (2005) 6856-63, PMID 16169737
[Expression detection of med-ORF12 encoding a stereochemical ketoreductase possibly involved in medermycin biosynthesis]. Sun R, Liu M, Gong C, Wang W, Zeng A, Li A. Wei Sheng Wu Xue Bao. 52 (2012) 60-8, PMID 22489461
Biosynthetic conclusions from the functional dissection of oxygenases for biosynthesis of actinorhodin and related streptomyces antibiotics. Taguchi T, Yabe M, Odaki H, Shinozaki M, Metsa-Ketela M, Arai T, Okamoto S, Ichinose K. Chem Biol. 20 (2013) 510-20, PMID 23601640
Accumulation of a bioactive benzoisochromanequinone compound kalafungin by a wild type antitumor-medermycin-producing streptomycete strain. Lu J, He Q, Huang L, Cai X, Guo W, He J, Zhang L, Li A. PLoS One. 10 (2015) e0117690, PMID 25695632
Expression, Crystallization and Preliminary X-ray Diffraction Analyses of Med-ORF10 in the Biosynthetic Pathway of an Antitumor Antibiotic Medermycin. Liu Y, Liu S, Yang T, Guo X, Jiang Y, Zahid KR, Liu K, Liu J, Yang J, Zhao H, Yang Y, Li A, Qi C. Protein J. 34 (2015) 404-10, PMID 26541165